Type: synthetic organic

Targets:
1. M2 receptor [CHRM2] (antagonist, non-selective; pKi 8.6; human; PMID 20590605)
2. M3 receptor [CHRM3] (antagonist, non-selective; pKi 9.9; human; PMID 20590605)
3. M4 receptor [CHRM4] (antagonist, non-selective; pKi 9.5; human; PMID 20590605)
4. M5 receptor [CHRM5] (antagonist, non-selective; pKi 9.5; human; PMID 20590605)

Ligand: AE9C90CB